Organism: Synechococcus sp. (strain JA-3-3Ab) (Cyanobacteria bacterium Yellowstone A-Prime)

Sub-pathway: L-histidine from 5-phospho-alpha-D-ribose 1-diphosphate
Step 1 of 9: ATP phosphoribosyltransferase regulatory subunit, gene hisZ (CYA_1524), UniProt Q2JUD2
  Location: Cytoplasm
  Function: Required for the first step of histidine biosynthesis. May allow the feedback regulation of ATP phosphoribosyltransferase activity by histidine.
  Evidence for the pathway: by sequence model
Step 4 of 9: 1-(5-phosphoribosyl)-5-[(5-phosphoribosylamino)methylideneamino] imidazole-4-carboxamide isomerase, gene hisA (CYA_2513), UniProt Q2JRV8, EC 5.3.1.16
  1-(5-phospho-beta-D-ribosyl)-5-[(5-phospho-beta-D-ribosylamino)methylideneamino]imidazole-4-carboxamide = 5-[(5-phospho-1-deoxy-D-ribulos-1-ylimino)methylamino]-1-(5-phospho-beta-D-ribosyl)imidazole-4-carboxamide [RHEA:15469]
  Location: Cytoplasm
  Evidence for the pathway: by sequence model
Step 5 of 9: Imidazole glycerol phosphate synthase subunit HisH, gene hisH (CYA_0969), UniProt Q2JVR1, EC 4.3.2.10, 3.5.1.2
  5-[(5-phospho-1-deoxy-D-ribulos-1-ylimino)methylamino]-1-(5-phospho-beta-D-ribosyl)imidazole-4-carboxamide + L-glutamine = D-erythro-1-(imidazol-4-yl)glycerol 3-phosphate + 5-amino-1-(5-phospho-beta-D-ribosyl)imidazole-4-carboxamide + L-glutamate + H(+) [RHEA:24793]
  L-glutamine + H2O = L-glutamate + NH4(+) [RHEA:15889]
  Location: Cytoplasm
  Function: IGPS catalyzes the conversion of PRFAR and glutamine to IGP, AICAR and glutamate. The HisH subunit catalyzes the hydrolysis of glutamine to glutamate and ammonia as part of the synthesis of IGP and AICAR. The resulting ammonia molecule is channeled to the active site of HisF.
  Evidence for the pathway: by sequence model
Step 6 of 9: Imidazoleglycerol-phosphate dehydratase, gene hisB (CYA_2626), UniProt Q2JRL0, EC 4.2.1.19
  D-erythro-1-(imidazol-4-yl)glycerol 3-phosphate = 3-(imidazol-4-yl)-2-oxopropyl phosphate + H2O [RHEA:11040]
  Location: Cytoplasm
  Evidence for the pathway: by sequence model
Step 7 of 9: Histidinol-phosphate aminotransferase, gene hisC (CYA_1885), UniProt Q2JTG5, EC 2.6.1.9
  L-histidinol phosphate + 2-oxoglutarate = 3-(imidazol-4-yl)-2-oxopropyl phosphate + L-glutamate [RHEA:23744]
  Cofactors: pyridoxal 5'-phosphate
  Evidence for the pathway: by sequence model

Pathway: L-histidine biosynthesis (amino-acid biosynthesis) in Synechococcus sp. (strain JA-3-3Ab) (Cyanobacteria bacterium Yellowstone A-Prime).
